UPB1 (ureidopropionase, beta)
Signalling relations curated in SPIKE. Organism: Homo sapiens.

Interacts with: CCNK (IP) [PMID 16713569]